G protein-coupled receptor kinase 2 and its role in tumors
Regulation of G protein-coupled receptor kinase 2 and its role in tumors. Chenmin Liu, et al. J Transl Med. 2026;24(NA). PMC12892777, F3

the role network of GRK2 in TME [7, 53, 57]: On one hand, GRK2 interacts with PD-L1 and IL-10/TGF-β to directly inhibit the T-cell receptor (TCR) signaling cascade, and simultaneously interferes with the TCR-mediated activation of downstream CARMA1/BCL10/MALT1 molecules and NF-κB activation, affecting cytokine production; on the other hand, after the chemokine CXCL12 binds to its receptor CXCR4, it triggers the phosphorylation of GRK2 at tyrosine residues with the promotion of Src and Zap-70 molecules, and the phosphorylated GRK2 is further phosphorylated at the Ser-339 site to promote TCR-CXCR4 transactivation; in addition, GRK2 is involved in the PDGF-B signaling pathway, acting on the PDGF-B receptor (R). After PDGF-B binds to the receptor, it not only regulates the function of cancer-associated fibroblasts (CAFs) but also activates PREX1, which indirectly participates in the regulation of cytokine expression in the TME by promoting the stabilization of IL-2/IL-10 mRNA

Possible Homo sapiens genes, matched automatically to the figure's text: GRK2, CXCL12, SRC, BCL10, MALT1, CXCR4, PDGFB, PREX1
